Reaction catalysed:
- [hydroxymethylglutaryl-CoA reductase (NADPH)] phosphate + H2O = [hydroxymethylglutaryl-CoA reductase (NADPH)] + phosphate

This is EC 3.1.3.47, [hydroxymethylglutaryl-CoA reductase (NADPH)]-phosphatase.
Other names: reductase phosphatase
Class: Hydrolases (EC 3.-.-.-) > Acting on ester bonds (EC 3.1.-.-) > Phosphoric monoester hydrolases (EC 3.1.3.-)
Comments:
- Acts on the product of the reaction catalyzed by EC 2.7.11.31, simultaneously dephosphorylating and activating EC 1.1.1.34.
